Relations between molecules in a Homo sapiens pathway from HumanCyc.
These relations were computed from reaction records, so a cited paper may support only one of the underlying steps.

- Each of triparanol, N-[(2-chlorophenyl)methyl]-1-[4-[[(2-chlorophenyl)methylamino]methyl]cyclohexyl]methanamine affects DHCR7 [PMID 9465114, 9634533, 9653161, 9683613].
- Each of alpha-D-galactosyl-(1->3)-[alpha-L-fucosyl-(1->2)]-beta-D-galactosyl-(1->4)-N-acetyl-beta-D-glucosaminyl-(1->3)-beta-D-galactosyl-(1->4)-beta-D-glucosyl-(1<->1')-ceramide(d18:0), Emopamil, tamoxifen affects EBP [PMID 9894009, 10391219, 12133002].
- cholesterol affects HMGCR [PMID 10561571, 10698924, 12477733, 16581047, 17516993, 18024962].
- Each of 2-trans,6-trans-farnesyl diphosphate(3-), geranyl diphosphate(3-) affects MVK [PMID 4300840, 9325256].
- Each of selenite(2-), tellurite affects SQLE [PMID 10666321].
- magnesium(2+) affects IDI1 [PMID 8806705].
- sodium(1+) affects ACAT1 [PMID 17371050].
- potassium(1+) affects ACAT1 [PMID 5725512, 8487503, 17371050].
- Each of trifluoperazine, N-(6-AMINOHEXYL)-5-CHLORO-1-NAPHTHALENESULFONAMIDE affects DHCR24 [PMID 3037232, 11519011].
- fenpropimorph affects LBR [PMID 9630650, 12618959].
- mevinolinate affects HMGCR [PMID 10698924].
- 2,6-dimethyl-4-tridecylmorpholine affects EBP [PMID 9894009, 10391219, 12133002]; LBR [PMID 9630650, 12618959].
- zaragozic acid C affects FDFT1 [PMID 7864626].
- ACAT1 catalyses a step that precedes the step catalysed by ACAT2 [PMID 5725512, 15733928, 17371050]; HMGCS1 [PMID 5725512, 7913309, 17371050]; HMGCS2 [PMID 676035, 3709573, 5725512, 7893153, 11479731, 17371050].
- ACAT2 catalyses a step that precedes the step catalysed by ACAT1 [PMID 5725512, 15733928, 17371050]; HMGCS1 [PMID 1358203, 7911016, 7913309, 9380443, 15733928]; HMGCS2 [PMID 1358203, 7893153, 15733928].
- DHCR24 catalyses a step that precedes the step catalysed by KCNH7 [PMID 3037232, 10786622, 11519011, 12189593]; SC5D [PMID 3037232, 10344195, 10786622, 11519011, 12189593, 17984220 and 2 more].
- DHCR7 catalyses a step that precedes the step catalysed by DHCR24 [PMID 6833883, 9291139, 9465114, 10329655, 11519011, 11969204 and 5 more].
- EBP catalyses a step that precedes the step catalysed by DHCR24 [PMID 3037232, 9894009, 10391219, 11519011, 12133002, 17984220 and 2 more]; KCNH7 [PMID 9291139, 9894009, 10391219, 10786622, 11969204, 12133002 and 1 more]; SC5D [PMID 2422166, 3997841, 9291139, 9894009, 10344195, 10391218 and 8 more].
- FDFT1 catalyses a step that precedes the step catalysed by SQLE [PMID 7864626, 10666321, 10896663].
- FDPS catalyses a step that precedes the step catalysed by FDFT1 [PMID 7295734, 7864626, 9741684, 10026212, 10896663, 16684881]; GGPS1 [PMID 7295734, 9741684, 10026212, 16684881, 16698791, 33246356].
- GGPS1 catalyses a step that precedes the step catalysed by FDFT1 [PMID 7864626, 9741684, 10026212, 10896663, 16684881, 16698791]; FDPS [PMID 7295734, 9741684, 10026212, 16684881, 16698791, 33246356].
- HMGCR catalyses a step that precedes the step catalysed by ACAT1 [PMID 2991281, 5725512, 8584017, 10698924, 17371050]; ACAT2 [PMID 2991281, 6833883, 8584017, 10698924, 15733928, 17015489 and 1 more]; MVK [PMID 1377680, 1967820, 9325256, 10698924, 11111075, 14730012].
- HMGCS1 catalyses a step that precedes the step catalysed by ACAT1 [PMID 5725512, 7913309, 17371050]; ACAT2 [PMID 1358203, 7913309, 15733928]; HMGCR [PMID 1358203, 1967820, 6833883, 7913309, 10698924, 17015489 and 1 more].
- HMGCS2 catalyses a step that precedes the step catalysed by ACAT1 [PMID 676035, 3709573, 5725512, 7893153, 11479731, 17371050]; ACAT2 [PMID 1358203, 7893153, 15733928]; HMGCR [PMID 1358203, 6833883, 7893153, 10698924, 17015489, 18216769].
- HSD17B7 catalyses a step that precedes the step catalysed by EBP [PMID 2422166, 9894009, 10391218, 10391219, 11969204, 12133002 and 1 more].
- IDI1 catalyses a step that precedes the step catalysed by FDPS [PMID 7295734, 8188698, 8806705, 9741684, 10026212, 11111079 and 2 more]; GGPS1 [PMID 8806705, 9741684, 10026212, 16684881, 16698791, 33246356].
- IDI2 catalyses a step that precedes the step catalysed by FDPS [PMID 7295734, 8188698, 8806705, 9741684, 10026212, 11111079 and 3 more]; GGPS1 [PMID 8806705, 9741684, 10026212, 16684881, 16698791, 17202134 and 1 more].
- KCNH7 catalyses a step that precedes the step catalysed by DHCR7 [PMID 9291139, 9465114, 9634533, 9653161, 9683613, 10786622 and 2 more].
- LSS catalyses a step that precedes the step catalysed by DHCR24 [PMID 1577721, 3356951, 3746668, 5918048, 8593458, 14404284 and 3 more].
- MVD catalyses a step that precedes the step catalysed by FDPS [PMID 7295734, 8188698, 8626466, 9741684, 10026212, 16684881 and 2 more]; GGPS1 [PMID 6833883, 8626466, 9741684, 10026212, 16684881, 16698791 and 6 more]; IDI1 [PMID 8188698, 8626466, 8806705, 11111079, 18823933]; IDI2 [PMID 8188698, 8626466, 8806705, 11111079, 17202134, 18823933].
- MVK catalyses a step that precedes the step catalysed by PMVK [PMID 1377680, 9325256, 11111075, 14729858, 14730012, 16519518 and 1 more].
- NSDHL catalyses a step that precedes the step catalysed by HSD17B7 [PMID 4401584, 10710235, 11969204, 12829805, 14506130].
- PMVK catalyses a step that precedes the step catalysed by MVD [PMID 6833883, 8188698, 8626466, 11111079, 14729858, 16519518 and 4 more].
- SC5D catalyses a step that precedes the step catalysed by DHCR7 [PMID 3997841, 9291139, 9465114, 9634533, 9653161, 9683613 and 9 more].
- SQLE catalyses a step that precedes the step catalysed by LSS [PMID 5918048, 8593458, 10666321, 14766201].
- isopentenyl diphosphate(3-) is consumed under control of FDPS [PMID 7295734, 8188698, 9741684, 10026212, 16684881, 33246356]; GGPS1 [PMID 9741684, 10026212, 16684881, 16698791, 17477828, 17477829 and 1 more]; IDI1 [PMID 8806705, 11111079]; IDI2 [PMID 8806705, 11111079, 17202134].
- Each of 3-dehydro-4alpha-methylzymosterol, 4alpha-methyl-5alpha-cholest-8-en-3-one, 5alpha-cholest-8-en-3-one is consumed under control of HSD17B7 [PMID 12829805].
- Each of 4alpha-carboxyzymosterol(1-), 4beta-methylzymosterol-4alpha-carboxylate is consumed under control of NSDHL [PMID 10710235].
- squalene is consumed under control of SQLE [PMID 10666321].
- (S)-2,3-epoxysqualene is consumed under control of LSS [PMID 5918048, 8593458, 14766201, 17925399, 17925400, 18830876 and 1 more].
- 5alpha-cholesta-7,24-dien-3beta-ol is consumed under control of DHCR24 [PMID 3037232, 11519011, 17984220, 19520779, 19520780]; KCNH7 [PMID 9291139, 11969204]; SC5D [PMID 3997841, 9291139, 10344195, 11969204, 12189593, 12812989].
- lanosterol is consumed under control of DHCR24 [PMID 1577721, 3356951, 3746668, 14404284, 23050906, 24095826].
- 5alpha-cholest-8-en-3beta-ol is consumed under control of EBP [PMID 10391218, 10391219, 11111101, 11969204, 14404284, 26114596].
- 5alpha-cholest-7-en-3beta-ol is consumed under control of KCNH7 [PMID 10786622, 12189593]; SC5D [PMID 10344195, 10786622, 12189593, 12812989, 14404284, 26114596].
- 2-trans,6-trans-farnesyl diphosphate(3-) is consumed under control of FDFT1 [PMID 1318747, 7864626, 10896663].
- desmosterol is consumed under control of DHCR24 [PMID 6833883, 11519011, 17015489, 17984220, 18216769, 19520779 and 2 more].
- cholesta-5,7-dien-3beta-ol is consumed under control of DHCR7 [PMID 9465114, 9634533, 9653161, 9683613, 14404284, 15670717 and 2 more].
- 4,4-dimethyl-5alpha-cholesta-8,14,24-trien-3beta-ol is consumed under control of LBR [PMID 9630650, 9878250, 12618959, 16784888]; TM7SF2 [PMID 12618959, 16784888].
- zymosterol is consumed under control of EBP [PMID 2422166, 9894009, 10391218, 10391219, 12133002].
- 7-dehydrodesmosterol is consumed under control of DHCR7 [PMID 9291139, 9465114, 10329655, 11111101, 11969204].
- (R)-mevalonate is consumed under control of MVK [PMID 1377680, 9325256, 11111075, 14730012].
- (3S)-3-hydroxy-3-methylglutaryl-CoA(5-) is consumed under control of HMGCR [PMID 1967820, 10698924].
- zymosterol intermediate 2 is consumed under control of HSD17B7 [PMID 11969204, 12829805].
- acetoacetyl-CoA(4-) is consumed under control of ACAT1 [PMID 3709573, 17371050]; ACAT2 [PMID 15733928]; HMGCS1 [PMID 1358203, 7913309]; HMGCS2 [PMID 1358203, 7893153, 11479731].
- coenzyme A(4-) is consumed under control of ACAT1 [PMID 676035, 3709573, 5725512, 8584017, 17371050]; ACAT2 [PMID 8584017, 15733928].
- acetyl-CoA(4-) is consumed under control of ACAT1 [PMID 676035, 17371050, 20167786, 34289383]; ACAT2 [PMID 7911016, 9380443, 11108725, 15733928]; HMGCS1 [PMID 1358203, 7913309]; HMGCS2 [PMID 1358203, 7893153, 11479731].
- presqualene diphosphate(3-) is consumed under control of FDFT1 [PMID 7864626].
- (R)-5-diphosphonatomevalonate(4-) is consumed under control of MVD [PMID 8626466, 18823933].
- Each of prenyl diphosphate(3-), geranyl diphosphate(3-) is consumed under control of FDPS [PMID 7295734, 8188698]; GGPS1 [PMID 16698791, 17477828, 17477829].
- (R)-5-phosphonatomevalonate(3-) is consumed under control of PMVK [PMID 6833883, 11111079, 14729858, 16519518, 17015489, 17902708 and 1 more].
- 4,4-dimethyl-8,14-cholestadien-3beta-ol is consumed under control of LBR [PMID 11969204]; TM7SF2.
- Each of 3beta-hydroxy-4beta-methyl-5alpha-cholest-8-ene-4alpha-carboxylate, 3beta-hydroxy-5alpha-cholest-8-ene-4alpha-carboxylate is consumed under control of NSDHL [PMID 10710235, 11969204].
- isopentenyl diphosphate(3-) is used to produce 2-trans,6-trans-farnesyl diphosphate(3-) [PMID 8188698, 9741684, 10026212, 16684881, 17477828, 17477829]; prenyl diphosphate(3-) [PMID 6833883, 11111079, 17015489, 18216769]; geranyl diphosphate(3-) [PMID 8188698, 17477828, 17477829].
- 3-dehydro-4alpha-methylzymosterol is used to produce 4alpha-methylzymosterol.
- 4alpha-carboxyzymosterol(1-) is used to produce zymosterol intermediate 2.
- squalene is used to produce (S)-2,3-epoxysqualene [PMID 1964954, 10666321].
- (S)-2,3-epoxysqualene is used to produce lanosterol [PMID 5918048, 8593458, 14766201, 17925399, 17925400, 18830876 and 1 more].
- 5alpha-cholesta-7,24-dien-3beta-ol is used to produce 5alpha-cholest-7-en-3beta-ol [PMID 7946524, 17984220, 19520779, 19520780]; 7-dehydrodesmosterol [PMID 3997841, 10344195, 12189593, 12812989].
- lanosterol is used to produce formate [PMID 2007571, 3771545, 7946524, 8619637, 10405341, 11969204 and 1 more]; 4,4-dimethyl-5alpha-cholesta-8,14,24-trien-3beta-ol [PMID 2007571, 3771545, 7946524, 8619637, 10405341, 11111101 and 2 more]; 24,25-dihydrolanosterol [PMID 14404284, 23050906, 24095826].
- 5alpha-cholest-8-en-3beta-ol is used to produce 5alpha-cholest-7-en-3beta-ol [PMID 4475632, 5810070, 10391218, 10391219, 11111101, 12133002 and 2 more].
- 5alpha-cholest-7-en-3beta-ol is used to produce cholesta-5,7-dien-3beta-ol [PMID 10344195, 12189593, 12812989, 14404284, 26114596].
- 2-trans,6-trans-farnesyl diphosphate(3-) is used to produce presqualene diphosphate(3-) [PMID 1527001, 7864626, 8509416, 11108725, 17180682].
- desmosterol is used to produce cholesterol [PMID 6833883, 11111101, 11519011, 17015489, 17984220, 18216769 and 2 more].
- cholesta-5,7-dien-3beta-ol is used to produce cholesterol [PMID 9465114, 14404284, 15670717, 26114596].
- 4,4-dimethyl-5alpha-cholesta-8,14,24-trien-3beta-ol is used to produce 14-demethyllanosterol [PMID 7946524, 9878250, 11969204, 12618959, 16784888].
- zymosterol is used to produce 5alpha-cholesta-7,24-dien-3beta-ol [PMID 2422166, 10391218, 10391219].
- 14-demethyllanosterol is used to produce 4beta-methylzymosterol-4alpha-carboxylate.
- 4alpha-methylzymosterol is used to produce 4alpha-carboxyzymosterol(1-).
- 7-dehydrodesmosterol is used to produce desmosterol [PMID 9465114, 10329655, 11111101].
- 24,25-dihydrolanosterol is used to produce 4,4-dimethyl-8,14-cholestadien-3beta-ol, formate.
- (R)-mevalonate is used to produce (R)-5-phosphonatomevalonate(3-) [PMID 1377680, 6833883, 11111075, 11111079, 14730012, 17015489 and 1 more].
- (3S)-3-hydroxy-3-methylglutaryl-CoA(5-) is used to produce (R)-mevalonate, coenzyme A(4-) [PMID 1967820, 10698924].
- zymosterol intermediate 2 is used to produce zymosterol [PMID 11969204, 12829805].
- acetoacetyl-CoA(4-) is used to produce (3S)-3-hydroxy-3-methylglutaryl-CoA(5-) [PMID 7913309]; coenzyme A(4-) [PMID 1358203, 7893153, 7913309, 11087424, 11108725, 11479731 and 1 more]; acetyl-CoA(4-) [PMID 3709573].
- coenzyme A(4-) is used to produce acetyl-CoA(4-) [PMID 238571, 676035, 1121274, 1127438, 1358203, 1371749 and 117 more].
- acetyl-CoA(4-) is used to produce (3S)-3-hydroxy-3-methylglutaryl-CoA(5-) [PMID 7913309]; acetoacetyl-CoA(4-) [PMID 3709573, 7911016, 9380443, 11108725]; coenzyme A(4-) [PMID 34392, 676035, 1121274, 1127438, 1339386, 1358203 and 233 more].
- presqualene diphosphate(3-) is used to produce squalene [PMID 1527001, 7864626, 8509416, 10449533].
- (R)-5-diphosphonatomevalonate(4-) is used to produce (R)-5-phosphonatomevalonate(3-), ATP(4-), isopentenyl diphosphate(3-).
- prenyl diphosphate(3-) is used to produce geranyl diphosphate(3-) [PMID 8188698, 17477828, 17477829].
- geranyl diphosphate(3-) is used to produce 2-trans,6-trans-farnesyl diphosphate(3-) [PMID 8188698, 17477828, 17477829].
- (R)-5-phosphonatomevalonate(3-) is used to produce (R)-5-diphosphonatomevalonate(4-).
- 4beta-methylzymosterol-4alpha-carboxylate is used to produce 3-dehydro-4alpha-methylzymosterol.
- 4,4-dimethyl-8,14-cholestadien-3beta-ol is used to produce 4,4-dimethyl-5alpha-cholest-8-en-3beta-ol.
- 4,4-dimethyl-5alpha-cholest-8-en-3beta-ol is used to produce 3beta-hydroxy-4beta-methyl-5alpha-cholest-8-ene-4alpha-carboxylate.
- 3beta-hydroxy-4beta-methyl-5alpha-cholest-8-ene-4alpha-carboxylate is used to produce 4alpha-methyl-5alpha-cholest-8-en-3-one.
- 4alpha-methyl-5alpha-cholest-8-en-3-one is used to produce 4alpha-methyl-5alpha-cholest-8-en-3beta-ol.
- 4alpha-methyl-5alpha-cholest-8-en-3beta-ol is used to produce 3beta-hydroxy-5alpha-cholest-8-ene-4alpha-carboxylate.
- 3beta-hydroxy-5alpha-cholest-8-ene-4alpha-carboxylate is used to produce 5alpha-cholest-8-en-3-one.
- 5alpha-cholest-8-en-3-one is used to produce 5alpha-cholest-8-en-3beta-ol.
- ACAT1 controls production of acetoacetyl-CoA(4-) [PMID 17371050]; coenzyme A(4-) [PMID 676035, 17371050, 20167786, 34289383]; acetyl-CoA(4-) [PMID 676035, 3709573, 5725512, 17371050].
- ACAT2 controls production of acetoacetyl-CoA(4-), coenzyme A(4-) [PMID 7911016, 9380443, 11108725, 15733928]; acetyl-CoA(4-) [PMID 15733928].
- DHCR24 controls production of cholesterol [PMID 6833883, 11519011, 17015489, 17984220, 18216769, 19520779 and 2 more]; 5alpha-cholest-7-en-3beta-ol [PMID 3037232, 11519011, 17984220, 19520779, 19520780]; 24,25-dihydrolanosterol [PMID 1577721, 3356951, 3746668, 14404284, 23050906, 24095826].
- DHCR7 controls production of cholesterol [PMID 9465114, 9634533, 9653161, 9683613, 14404284, 15670717 and 3 more]; desmosterol [PMID 9291139, 9465114, 10329655, 11111101, 11969204].
- EBP controls production of 5alpha-cholesta-7,24-dien-3beta-ol [PMID 2422166, 9894009, 10391218, 10391219, 12133002]; 5alpha-cholest-7-en-3beta-ol [PMID 10391218, 10391219, 11111101, 11969204, 14404284, 26114596].
- FDFT1 controls production of squalene [PMID 1318747, 7864626, 10896663]; presqualene diphosphate(3-) [PMID 7864626].
- FDPS controls production of 2-trans,6-trans-farnesyl diphosphate(3-) [PMID 7295734, 8188698, 9741684, 10026212, 16684881]; geranyl diphosphate(3-) [PMID 7295734, 8188698].
- GGPS1 controls production of 2-trans,6-trans-farnesyl diphosphate(3-) [PMID 9741684, 10026212, 16684881, 16698791, 17477828, 17477829]; geranyl diphosphate(3-) [PMID 16698791, 17477828, 17477829].
- HMGCR controls production of (R)-mevalonate, coenzyme A(4-) [PMID 1967820, 2991281, 6833883, 10698924, 17015489, 18216769].
- HMGCS1 controls production of (3S)-3-hydroxy-3-methylglutaryl-CoA(5-) [PMID 7913309]; coenzyme A(4-) [PMID 1358203, 7913309].
- HMGCS2 controls production of (3S)-3-hydroxy-3-methylglutaryl-CoA(5-) [PMID 7893153]; coenzyme A(4-) [PMID 1358203, 7893153, 11479731].
- HSD17B7 controls production of 4alpha-methyl-5alpha-cholest-8-en-3beta-ol, 4alpha-methylzymosterol, 5alpha-cholest-8-en-3beta-ol [PMID 12829805]; zymosterol [PMID 11969204, 12829805].
- IDI1 controls production of prenyl diphosphate(3-) [PMID 8806705, 11111079].
- IDI2 controls production of prenyl diphosphate(3-) [PMID 11111079, 17202134].
- KCNH7 controls production of cholesta-5,7-dien-3beta-ol [PMID 10786622, 12189593]; 7-dehydrodesmosterol [PMID 9291139, 11969204].
- LBR controls production of 14-demethyllanosterol [PMID 9630650, 9878250, 12618959, 16784888]; 4,4-dimethyl-5alpha-cholest-8-en-3beta-ol [PMID 11969204].
- LSS controls production of lanosterol [PMID 5918048, 8593458, 14766201, 17925399, 17925400, 18830876 and 1 more].
- MVD controls production of isopentenyl diphosphate(3-) [PMID 6833883, 8188698, 8626466, 17015489, 18216769, 18823933].
- MVK controls production of (R)-5-phosphonatomevalonate(3-) [PMID 1377680, 9325256, 11111075, 14730012].
- NSDHL controls production of 3-dehydro-4alpha-methylzymosterol [PMID 10710235]; zymosterol intermediate 2 [PMID 4401584, 10710235, 14506130]; 4alpha-methyl-5alpha-cholest-8-en-3-one, 5alpha-cholest-8-en-3-one [PMID 10710235, 11969204].
- PMVK controls production of (R)-5-diphosphonatomevalonate(4-) [PMID 16519518, 17902708].
- SC5D controls production of cholesta-5,7-dien-3beta-ol [PMID 10344195, 10786622, 12189593, 12812989, 14404284, 26114596]; 7-dehydrodesmosterol [PMID 3997841, 9291139, 10344195, 11969204, 12189593, 12812989].
- SQLE controls production of (S)-2,3-epoxysqualene [PMID 10666321].
- TM7SF2 controls production of 14-demethyllanosterol [PMID 12618959, 16784888]; 4,4-dimethyl-5alpha-cholest-8-en-3beta-ol [PMID 11111101].
- isopentenyl diphosphate(3-) reacts with geranyl diphosphate(3-), prenyl diphosphate(3-) [PMID 8188698, 17477828, 17477829].
- ADP(3-) reacts with (R)-5-diphosphonatomevalonate(4-).
- acetoacetyl-CoA(4-) reacts with coenzyme A(4-) [PMID 3709573]; acetyl-CoA(4-) [PMID 1358203, 7893153, 7913309, 11087424, 11108725, 11479731].

Genes (24): ACAT1, ACAT2, DHCR24, DHCR7, EBP, FDFT1, FDPS, GGPS1, HMGCR, HMGCS1, HMGCS2, HSD17B7, IDI1, IDI2, KCNH7, LBR, LSS, MVD, MVK, NSDHL, PMVK, SC5D, SQLE, TM7SF2
Small molecules (57): (3S)-3-hydroxy-3-methylglutaryl-CoA(5-); (R)-5-diphosphonatomevalonate(4-); (R)-5-phosphonatomevalonate(3-); (R)-mevalonate; (S)-2,3-epoxysqualene; 14-demethyllanosterol; 2,6-dimethyl-4-tridecylmorpholine; 2-trans,6-trans-farnesyl diphosphate(3-); 24,25-dihydrolanosterol; 3-dehydro-4alpha-methylzymosterol; 3beta-hydroxy-4beta-methyl-5alpha-cholest-8-ene-4alpha-carboxylate; 3beta-hydroxy-5alpha-cholest-8-ene-4alpha-carboxylate; 4,4-dimethyl-5alpha-cholest-8-en-3beta-ol; 4,4-dimethyl-5alpha-cholesta-8,14,24-trien-3beta-ol; 4,4-dimethyl-8,14-cholestadien-3beta-ol; 4alpha-carboxyzymosterol(1-); 4alpha-methyl-5alpha-cholest-8-en-3-one; 4alpha-methyl-5alpha-cholest-8-en-3beta-ol; 4alpha-methylzymosterol; 4beta-methylzymosterol-4alpha-carboxylate; 5alpha-cholest-7-en-3beta-ol; 5alpha-cholest-8-en-3-one; 5alpha-cholest-8-en-3beta-ol; 5alpha-cholesta-7,24-dien-3beta-ol; 7-dehydrodesmosterol; ADP(3-); ATP(4-); Emopamil; N-(6-AMINOHEXYL)-5-CHLORO-1-NAPHTHALENESULFONAMIDE; N-[(2-chlorophenyl)methyl]-1-[4-[[(2-chlorophenyl)methylamino]methyl]cyclohexyl]methanamine; acetoacetyl-CoA(4-); acetyl-CoA(4-); alpha-D-galactosyl-(1->3)-[alpha-L-fucosyl-(1->2)]-beta-D-galactosyl-(1->4)-N-acetyl-beta-D-glucosaminyl-(1->3)-beta-D-galactosyl-(1->4)-beta-D-glucosyl-(1<->1')-ceramide(d18:0); cholesta-5,7-dien-3beta-ol; cholesterol; coenzyme A(4-); desmosterol; fenpropimorph; formate; geranyl diphosphate(3-); isopentenyl diphosphate(3-); lanosterol; magnesium(2+); mevinolinate; potassium(1+); prenyl diphosphate(3-); presqualene diphosphate(3-); selenite(2-); sodium(1+); squalene; tamoxifen; tellurite; trifluoperazine; triparanol; zaragozic acid C; zymosterol; zymosterol intermediate 2

Pathway: superpathway of cholesterol biosynthesis